Cisapride
Canis lupus familiaris, Comparative Toxicogenomics Database, MeSH D020117

Interactions in context:
- Cisapride binds to and results in decreased activity of KCNH2 protein (PMID 12388285)

Effects on cell and tissue processes:
- Cisapride results in decreased regulation of blood pressure, in Blood Vessels (PMID 11001179)
- Cisapride results in decreased regulation of heart rate, in Heart (PMID 11001179)
- Mexiletine inhibits the reaction [Cisapride results in decreased regulation of heart rate], in Heart (PMID 11001179)
